Pathway figure: NFKB activity in MM cells
Paper: Biologic sequelae of IκB kinase (IKK) inhibition in multiple myeloma: therapeutic implications. Teru Hideshima, et al. Blood. 2009 May 21;113(21):5228-5236. PMC2686191, F7
Text mining of the figure suggests these Homo sapiens genes: CHUK, IKBKB, IKBKG, IKBKE, TBK1, CTNNB1, NFKBIA, FKBP4, GTF2H4, NFKB2, PMPCB, PSIP1, H3P42, CUX1, OAS3, PMEL, SART3, TPX2, SND1, ASCC2, RELA, SYT1, GORASP1, WNK1, CD40, ARHGEF7, ASCC1, H3P40

Caption: NF-κB activity in MM cells. MM cells express both canonical and noncanonical NF-κB activity. In MM cells, both canonical and noncanonical NF-κB pathways are activated, and there is possible cross-talk signaling between each pathway. BMSCs activate canonical and noncanonical NF-κB pathways in MM cells. Both canonical and noncanonical pathways should be blocked to inhibit total NF-κB activation in the context of the MM microenvironment. IKKα knockdown induces down-regulation of β-catenin and Aurora-A expression independent of NF-κB inhibition.
